Type: synthetic organic

Targets:
- A-Raf proto-oncogene, serine/threonine kinase [ARAF] (inhibitor, inhibition; pIC50 8.2; human; PMID 26208524)
- B-Raf proto-oncogene, serine/threonine kinase [BRAF] (inhibitor, inhibition; pIC50 7.5; human; PMID 26208524)
- epidermal growth factor receptor [EGFR] (inhibitor, inhibition; pIC50 7.5; human; PMID 26208524)

Ligand: lifirafenib